Reaction: beta-D-fructose 1,6-bisphosphate = sn-glycero-3-phospho-1D-myo-inositol + dihydroxyacetone phosphate
Not balanced or not checked.

The same reaction in each source database:
- ModelSEED: D-fructose-1,6-bisphosphate = Glycerone-phosphate + sn-glycero-3-Phospho-1-inositol

Names: Fructose-bisphosphate aldolase; FBA1

Source identifiers: ModelSEED rxn30127
MetaNetX MNXR179149
